# 2-furoyl-CoA dehydrogenase FAD binding subunit
KEGG ortholog K16878
Symbol: hmfB
EC: 1.3.99.8

## Reactions catalysed
  2-Furoyl-CoA + Acceptor + H2O <=> S-(5-Hydroxy-2-furoyl)-CoA + Reduced acceptor (R02987)

## Pathways
  Furfural degradation (map00365)
  Metabolic pathways (map01100)
  Microbial metabolism in diverse environments (map01120)

## Functional classification
  Enzymes > 1. Oxidoreductases > 1.3  Acting on the CH-CH group of donors > 1.3.99  With unknown physiological acceptors > 1.3.99.8  2-furoyl-CoA dehydrogenase

## Cross-references
  GO: 0047542

## References
  Koopman F et al. Identification and characterization of the furfural and 5-(hydroxymethyl)furfural degradation pathways of Cupriavidus basilensis HMF14. Proc Natl Acad Sci U S A 107:4919-24 (2010) doi:10.1073/pnas.0913039107
